Melanoma formation enabled by dgat1a Drer
GO-CAM causal activity model. Organism: Danio rerio.

Activities:
1. activity of dgat1a [PMID 35732120]
   is causally upstream of or within regulation of response to tumor cell [PMID 35732120]

Gene products: dgat1a